# ADP-ribose glycohydrolase MACROD1 (gene MACROD1, UniProt Q9BQ69, HMDBP12404); also called MACRO domain-containing protein 1, O-acetyl-ADP-ribose deacetylase MACROD1, Protein LRP16, [Protein ADP-ribosylaspartate] hydrolase MACROD1, [Protein ADP-ribosylglutamate] hydrolase MACROD1

Organism: Homo sapiens
EC: 3.1.1.106, 3.2.2.-
Specific function: Removes ADP-ribose from asparatate and glutamate residues in proteins bearing a single ADP-ribose moiety (PubMed:23474714, PubMed:23474712). Inactive towards proteins bearing poly-ADP-ribose (PubMed:23474714, PubMed:23474712). Deacetylates O-acetyl-ADP ribose, a signaling molecule generated by the deacetylation of acetylated lysine residues in histones and other proteins (PubMed:21257746). Plays a role in estrogen signaling (PubMed:17893710, PubMed:17914104, PubMed:19403568). Binds to androgen receptor (AR) and amplifies the transactivation function of AR in response to androgen (PubMed:19022849). May play an important role in carcinogenesis and/or progression of hormone-dependent cancers by feed-forward mechanism that activates ESR1 transactivation (PubMed:17893710, PubMed:17914104). Could be an ESR1 coactivator, providing a positive feedback regulatory loop for ESR1 signal transduction (PubMed:17914104). Could be involved in invasive growth by down-regulating CDH1 in endometrial cancer cells (PubMed:17893710). Enhances ESR1-mediated transcription activity (PubMed:17914104).
Domains: A1pp; (PF01661)

## Gene Ontology
Biological process: purine nucleoside metabolic process; peptidyl-glutamate ADP-deribosylation; protein de-ADP-ribosylation; response to DNA damage stimulus
Cellular component: nucleus; nucleoplasm
Molecular function: ADP-ribosylglutamate hydrolase activity; deacetylase activity; hydrolase activity, acting on glycosyl bonds

## References
PMID 15489334, PMID 17914104, PMID 17893710, PMID 21269460, PMID 12578638, PMID 12790785, PMID 17532767, PMID 19022849, PMID 19403568, PMID 23474714, PMID 23474712, PMID 25944712, PMID 28112733, PMID 21257746